# CSNK1G3
Organism: Homo sapiens

Complexes listed under this subunit:
- HT_DM_Cluster422: ELN, CSNK1G2, CSNK1G1, CSNK1G3 [Compleat; PMID 22036573]